Curated chemical-gene interactions, Comparative Toxicogenomics Database
Organism: Mus musculus

Effects on cell and tissue processes:
- [Paraquat results in increased glycolipid biosynthetic process] which results in increased abundance of the compound, in Mesencephalon (PMID 36108500)

Compound: Glycolipids (MeSH D006017)
